Abcc1 mouse PMID:27535620
Organism: Mus musculus
Type: Gene Ontology causal activity model

Activities in causal order:
1. activity of Abcc1 [sequence similarity: PMID 27535620]
   occurs in: adipose tissue [PMID 27535620]

2. activity of Abcc1 [mutant phenotype, sequence similarity: PMID 27535620]
   is causally upstream of or within step 3 (glucocorticoid metabolic process) [mutant phenotype, sequence similarity: PMID 27535620]

3. glucocorticoid metabolic process
   input: corticosterone [PMID 27535620]

4. activity of Abcc1 [mutant phenotype, sequence similarity: PMID 27535620]
   is causally upstream of or within step 5 (gene expression) [mutant phenotype, sequence similarity: PMID 27535620]

5. gene expression
   occurs in: adipocyte [PMID 27535620]
   part of: response to cortisol [PMID 27535620]

6. activity of Abcc1 [mutant phenotype: PMID 27535620]
   is causally upstream of or within response to glucocorticoid [mutant phenotype: PMID 27535620]

Gene products: Abcc1